Pathway figure: Retinal energy demands control vascular supply of the retina in development and disease: The role of neuronal lipid and glucose metabolism
Paper: Retinal energy demands control vascular supply of the retina in development and disease: The role of neuronal lipid and glucose metabolism. Jean-Sébastien Joyal, et al. Prog Retin Eye Res. ;64:131-156. PMC5963988, F3

Caption: (a) Distribution of GLUT1, the main glucose transporter of the retina. (b) Schematic representation of oxidative phosphorylation, anaerobic glycolysis, and aerobic glycolysis (Warburg effect). In the presence of oxygen, differentiated tissues metabolize glucose to pyruvate via glycolysis. Pyruvate is then metabolized in mitochondria by oxidative phosphorylation. The electron transport chain requires oxygen to completely oxidize glucose. When oxygen is scarce, cells redirect pyruvate away from mitochondria to produce lactate (anaerobic glycolysis). Anaerobic glycolysis allows glycolysis to continue by cycling NADH back to NAD+but limits ATP production compared to oxidative phosphorylation. Warburg observed that cancer cells convert most glucose to lactate, irrespective of the presence of oxygen (aerobic glycolysis). The ‘Warburg effect’ is also observed in non cancerous tissues, such as the retina, which, though non proliferative have continuous replacement of outer segments and behave metabolically as “proliferative” cells. Aerobic glycolysis which is less energy efficient may provide building blocks required for growth. In proliferating cells, glucose is in part diverted to biosynthetic pathways upstream of pyruvate production. (c) This schematic summarizes glucose metabolism including glycolysis, oxidative phosphorylation, the pentose phosphate pathway, and glutamine metabolism in “proliferating” cells. Growth factor signaling, such as VEGF, leads to both tyrosine kinase and AKT/PI3K activation. In doing so, growth factors promote glucose uptake and flux through the early part of glycolysis, while inhibiting the late steps; they force glycolytic intermediates towards biosynthetic pathways of macromolecules essential for cell “proliferation” and NADPH production. Metabolic pathways are labeled in purple, and the enzymes controlling critical metabolic steps are shown in blue boxes. Figure modified, with permission, from (; ).
